Gene cluster studied by experiment.
Organism: Blautia wexlerae JCM 35486
Genome: NZ_BTHI01000008.1, 50227-64778
Loci: ACKTSV_RS05520-ACKTSV_RS05580 (JCM35486_10810-JCM35486_10910)
Evidence: in vitro assimilation
PMID: 39500763

Genes in order:

ACKTSV_RS05520, 1-2031 (+): CAZyme, GH120
ACKTSV_RS05525, 2255-3622 (-): MATE family efflux transporter
ACKTSV_RS05530, 3642-3842 (-): hypothetical protein
ACKTSV_RS05535, 4177-5535 (-): CAZyme, GH91
ACKTSV_RS05540, 5601-7082 (-): CAZyme, GH32
ACKTSV_RS05545, 7101-7931 (-): transporter, TC 3.A.1.1.25
ACKTSV_RS05550, 7982-8860 (-): transporter, TC 3.A.1.1.37
ACKTSV_RS05555, 9040-10269 (-): transporter, TC 3.A.1.1.7
ACKTSV_RS05560, 10615-11595 (-): transcription factor, LacI,DBD-SUPERFAMILY + 0036955
ACKTSV_RS05565, 11987-12097 (-): DUF6783 domain-containing protein
ACKTSV_RS05575, 12368-12826 (-): ferritin-like domain-containing protein
ACKTSV_RS05580, 13185-14552 (+): transporter, TC 2.A.66.1.26

This is fructo-disaccharide degradation locus of Blautia wexlerae JCM 35486 (PUL0755).